D-Galactosamine 6-phosphate (cpd03813) in ModelSEED biochemistry

formula C6H13NO8P, charge -1, mass 259.0; SMILES [NH3+][C@H]1C(O)O[C@H](COP(=O)([O-])[O-])[C@H](O)[C@@H]1O; InChIKey XHMJOUIAFHJHBW-GASJEMHNSA-M

Synonyms: 2-azaniumyl-2-deoxy-6-O-phosphonato-D-galactopyranose; D-GALACTOSAMINE-6-PHOSPHATE; D-galactosamine-6-phosphate

KEGG C06377; MetaCyc D-GALACTOSAMINE-6-PHOSPHATE; ChEBI 71674; BiGG galam6p

Formed in:
- H2O + N-Acetyl-D-galactosamine 6-phosphate <=> Acetate + D-Galactosamine 6-phosphate (rxn03504, EC 3.5.1.25)
- D-Chondrosamine + Protein N-pros-phosphohistidine <=> D-Galactosamine 6-phosphate + Protein histidine (rxn11879, EC 2.7.1.69)
- D-Glucosamine phosphate <=> D-Galactosamine 6-phosphate (rxn47299, EC 5.1.3.t)
Consumed in:
- H2O + D-Galactosamine 6-phosphate <=> NH3 + D-Tagatose 6-phosphate (rxn11877, EC 5.3.1.-)
- D-Galactosamine 6-phosphate <=> D-Galactosamine 1-phosphate (rxn44630, EC 5.4.2.d)
- H2O + D-Galactosamine 6-phosphate <=> NH3 + D-tagatopyranose 1-phosphate (rxn52490)